Organism: Mus musculus

Receptors in cell-cell communication lists:
Epor (Erythropoietin receptor): listed by OmniPath ligrecextra; PMID 10374881
Ngfr (Tumor necrosis factor receptor superfamily member 16): listed by OmniPath ligrecextra

Ligand: Klk1b21
Protein name: Kallikrein 1-related peptidase b21